# Paromomycin
KEGG compound C00832
Also called: Paromomycin I; Aminosidin; Catenulin; Hydroxymycin; Monomycin A; Zygomycin A1; Neomycin E

Properties
Formula: C23H45N5O14
Exact mass: 615.2963
Mol weight: 615.63

Reactions
Paromomycin II <=> Paromomycin (R11286, EC 5.1.3.-)

Pathways
Neomycin, kanamycin and gentamicin biosynthesis (map00524)
Biosynthesis of secondary metabolites (map01110)

Classification
Secondary metabolites in pathway maps [br08011.html] > Biosynthetic pathways and modules of secondary metabolites

Comment
Same as: D07467

Cross-references
CAS: 7542-37-2
PubChem: 4090
ChEBI: 7934
PDB-CCD: PAR[PDBj]
J-GLOBAL: J8.952D
